Reaction: Gamma glutamyl gamma delta Aminovalerate acid + NADH = Gamma glutamyl delta Aminopentanal + NAD(+) + H2O
Not balanced or not checked.
Compounds:
- Gamma glutamyl gamma delta Aminovalerate acid (MNXM1093031; biggM:ggaptn)
- NADH (MNXM10; chebi:57945), C21H27N7O14P2, charge -2, SMILES NC(=O)C1=CN([C@@H]2O[C@H](COP(=O)([O-])OP(=O)([O-])OC[C@H]3O[C@@H](N4C=NC5=C4N=CN=C5N)[C@H](O)[C@@H]3O)[C@@H](O)[C@H]2O)C=CC1
- Gamma glutamyl delta Aminopentanal (MNXM1093035; biggM:ggbdapal)
- NAD(+) (MNXM8; chebi:57540), C21H26N7O14P2, charge -1, SMILES NC(=O)C1=CC=C[N+]([C@@H]2O[C@H](COP(=O)([O-])OP(=O)([O-])OC[C@H]3O[C@@H](N4C=NC5=C4N=CN=C5N)[C@H](O)[C@@H]3O)[C@@H](O)[C@H]2O)=C1
- H2O (WATER; mnx:WATER), H2O, charge 0, SMILES [H]O[H]

The same reaction in each source database:
- BiGG: 2 H+ + Nicotinamide adenine dinucleotide - reduced + Gamma glutamyl gamma delta Aminovalerate acid = H2O H2O + Nicotinamide adenine dinucleotide + Gamma glutamyl delta Aminopentanal

Names: Gamma glutamyl delta aminovalerate dehydrogenase

Source identifiers: BiGG GG15DAPDxr
MetaNetX MNXR157557
